MNXR200593: reaction in the MetaNetX namespace

Reaction: an unfolded protein + H(+) + ADP + phosphate = a protein aggregate + ATP + H2O
Mass and charge balanced.
Compounds:
- an unfolded protein (MNXM148937; metacycM:Unfolded-Proteins), C4H4N2O3*4, charge 0, SMILES [*]N[C@@H]([*])C(=O)N[C@@H]([*])C(=O)O[*]
- H(+) (MNXM1; mnx:PROTON), H, charge 1, SMILES [H+]
- ADP (MNXM40333; chebi:456216), C10H12N5O10P2, charge -3, SMILES NC1=NC=NC2=C1N=CN2[C@@H]1O[C@H](COP(=O)([O-])OP(=O)([O-])[O-])[C@@H](O)[C@H]1O
- phosphate (MNXM9; chebi:43474), HO4P, charge -2, SMILES [H]OP(=O)([O-])[O-]
- a protein aggregate (MNXM1563068; metacycM:Protein-Aggregates), C4H4N2O3*4, charge 0, SMILES [*]N[C@@H]([*])C(=O)N[C@@H]([*])C(=O)O[*]
- ATP (MNXM3; chebi:30616), C10H12N5O13P3, charge -4, SMILES NC1=NC=NC2=C1N=CN2[C@@H]1O[C@H](COP(=O)([O-])OP(=O)([O-])OP(=O)([O-])[O-])[C@@H](O)[C@H]1O
- H2O (WATER; mnx:WATER), H2O, charge 0, SMILES [H]O[H]

The same reaction in each source database:
- MetaCyc RXN185E-10: a protein aggregate + ATP + H2O => an unfolded protein + ADP + phosphate + H+
